MNXR151433: 1-Haloalkane halidohydrolase

Reaction: Halide + 1-Alcohol = 1-Haloalkane + H2O
Not balanced or not checked.
EC numbers: 3.8.1.5 (haloalkane dehalogenase)

The same reaction in each source database:
- ModelSEED rxn06155 (1-Haloalkane halidohydrolase; R02337): H2O + 1-Haloalkane = H+ + 1-Alcohol + Halide
